Organism: Homo sapiens
Source: CORUM
Cell line: human blood serum
Purification: affinity chromatography technology; mass spectrometry studies of complexes
Reference: PMID 34639003

Subunits (2):
- BCHE (butyrylcholinesterase): Cholinesterase
- HP (haptoglobin): Haptoglobin

Complex: BCHE-HP complex
Butyrylcholinesterase (BChE), an enzyme existing mainly as a glycosylated soluble tetramer, plays an important role in the metabolism of many drugs. BChE interacts with a number of proteins in the human serum.
Functions: cholinesterase activity
Drugs: Tacrine was withdrawn from the market in 2013 due to its hepatotoxicity (PMID: 31311169).
